Organism: Homo sapiens
Category: Metabolite Pathway / Drug Action

Proteins:
Pyruvate kinase isozymes R/L (PKLR, P30613)

Compounds and other labels in the diagram:
Calcitriol; Cidofovir; diphosphate; Magnesium; Potassium; Pyrophosphate

Summary:
Cidofovir is an injectable antiviral agent used to treat Cytomegalovirus (CMV) retinitis in patients with AIDS. It was manufactured by Gilead and initially approved by the FDA in 1996, but has since been discontinued. Cidofovir acts through the selective inhibition of viral DNA polymerase. After incorporation into the host cell, cidofovir is phosphorylated by pyruvate kinases to the active metabolite cidofovir diphosphate. Cidofovir diphosphate inhibits herpesvirus polymerases at concentrations that are 8- to 600-fold lower than those needed to inhibit human cellular DNA polymerase alpha, beta, and gamma(1,2,3). Incorporation of cidofovir into the growing viral DNA chain results in reductions in the rate of viral DNA synthesis. Less Viral DNA is transported into the nucleus, therefore, less viral DNA is integrated into the host DNA. Less viral proteins produced, fewer viruses can form.

References:
PMID 17139284, PMID 17016423, PMID 16048917, PMID 17913252, PMID 16304146, PMID 19275707, PMID 29126136, PMID 1896471, PMID 3126495, PMID 1445295

Pathway: Cidofovir Action Pathway (SMP0125884, PW127456)